Reaction: H(+) + thiamine phosphate + phosphate = thiamine diphosphate + H2O
Mass and charge balanced.
Compounds:
- H(+) (MNXM1; mnx:PROTON), H, charge 1, SMILES [H+]
- thiamine phosphate (MNXM662; chebi:37575), C12H16N4O4PS, charge -1, SMILES CC1=NC(N)=C(C[N+]2=CSC(CCOP(=O)([O-])[O-])=C2C)C=N1
- phosphate (MNXM9; chebi:43474), HO4P, charge -2, SMILES [H]OP(=O)([O-])[O-]
- thiamine diphosphate (MNXM256; chebi:58937), C12H16N4O7P2S, charge -2, SMILES CC1=NC(N)=C(C[N+]2=CSC(CCOP(=O)([O-])OP(=O)([O-])[O-])=C2C)C=N1
- H2O (WATER; mnx:WATER), H2O, charge 0, SMILES [H]O[H]

The same reaction in each source database:
- BiGG: H+ + Phosphate + Thiamin monophosphate = H2O H2O + Thiamine diphosphate
- KEGG: Thiamin diphosphate + H2O <=> Thiamin monophosphate + Orthophosphate
- MetaCyc: thiamine diphosphate + H2O <=> H+ + thiamine phosphate + phosphate
- Rhea: thiamine diphosphate + H2O = thiamine phosphate + phosphate + H(+)
- ModelSEED: H2O + TPP = Phosphate + H+ + Thiamine phosphate
- VMH: Water + Thiamine diphosphate => h + hydrogenphosphate + Thiamin monophosphate

Names: Thiamin pyrophosphatase; Thiamin pyrophosphatase, mitochondrial; thiamin diphosphate phosphohydrolase; Thiamin diphosphate phosphohydrolase; R00615; thiamin pyrophosphatase; rxn586_g; nucleoside-triphosphate phosphatase
EC numbers: 3.6.1; 3.6.1.-; 3.6.1.15 (nucleoside-triphosphate phosphatase)
Source identifiers: BiGG TDP, BiGG TDPm, KEGG R00615, MetaCyc RXN0-3542, Rhea 27998, ModelSEED rxn00436, ModelSEED rxn31790, VMH TDP, VMH TDPm
MetaNetX MNXR104756
